A tailoring enzyme of natural product biosynthesis.

Cofactors: Flavin mononucleotide

Reaction 1: reduction. FMN-dependent reductive epoxide opening of intermediate from the rishirilide biosynthesis pathway.
  CC(C)CCC(=O)C12OC1(C)C(=O)c1cc3cccc(O)c3c(O)c1C2=O => CC(C)CCC(=O)C1(O)C(=O)c2c(cc3cccc(O)c3c2O)C(=O)C1C [intermediate]
  reaction SMARTS: [#6:1]1:[#6:5](-[#8:7]):[#6:6]2:[#6:10](-[#8:16]):[#6:11]3-[#6:12](=[#8:17])-[#6:13]4(-[#6:21](-[#6:23]-[#6:24]-[#6:25](-[#6:27])-[#6:26])=[#8:22])-[#8:19]-[#6:14]-4(-[#6:20])-[#6:15](=[#8:18])-[#6:9]:3:[#6:8]:[#6:4]:2:[#6:3]:[#6:2]:1>>[#6:1]1:[#6:5](-[#8:7]):[#6:6]2:[#6:10](-[#8:16]):[#6:11]3-[#6:12](=[#8:17])-[#6:13](-[#6:21](-[#6:23]-[#6:24]-[#6:25](-[#6:27])-[#6:26])=[#8:22])(-[#8:19])-[#6:14](-[#6:20])-[#6:15](=[#8:18])-[#6:9]:3:[#6:8]:[#6:4]:2:[#6:3]:[#6:2]:1
  evidence: Heterologous expression, In vitro assay; doi:10.1021/jacs.9b12736

References: doi:10.1021/jacs.9b12736

The enzyme is RslO5, FMN-dependent reductase (MITE MITE0000292; uniprot UPI00042E4834, genpept AHL46723.1).